Reaction: UDP (MNXM1102128) + H(+) (MNXM1) + Trigalactosyl-diacylglycerol (MNXM731446) = UDP-alpha-D-galactose (MNXM1104754) + a 1,2-diacyl-3-O-[alpha-D-galactosyl-(1->6)-beta-D-galactosyl]-sn-glycerol (MNXM1888)
Mass and charge balanced.

The same reaction in each source database:
- KEGG: Trigalactosyl-diacylglycerol + UDP <=> Digalactosyl-diacylglycerol + UDP-alpha-D-galactose
- ModelSEED: UDP + TGDG = UDP-galactose + DGDG

Names: R05080

Source identifiers: KEGG R05080, ModelSEED rxn06849
MetaNetX MNXR149108
